# Phosphoglycerate kinase 1 (phosphoglycerate kinase 1, PGK1, UniProt Q9LD57)

Organism: Arabidopsis thaliana
EC: 2.7.2.3

## Reactions catalysed
Glyceric acid 1,3-biphosphate + Adenosine diphosphate => 3-Phosphoglyceric acid + Adenosine triphosphate
3-Phosphoglyceric acid + Adenosine triphosphate <=> Glyceric acid 1,3-biphosphate + Adenosine diphosphate